Organism: Staphylococcus epidermidis (strain ATCC 35984 / DSM 28319 / BCRC 17069 / CCUG 31568 / BM 3577 / RP62A)

Sub-pathway: GMP from XMP (L-Gln route)
Step 1 of 1: GMP synthase [glutamine-hydrolyzing], gene guaA (SERP0070), UniProt Q5HRX1, EC 6.3.5.2
  XMP + L-glutamine + ATP + H2O = GMP + L-glutamate + AMP + diphosphate + 2 H(+) [RHEA:11680]
  Evidence for the pathway: by sequence model

Pathway: GMP biosynthesis (purine metabolism) in Staphylococcus epidermidis (strain ATCC 35984 / DSM 28319 / BCRC 17069 / CCUG 31568 / BM 3577 / RP62A).
